Spinetoram
KEGG compound C18894

Properties
  Formula: C42H69NO10
  Exact mass: 747.4921
  Mol weight: 748.00

Classification
  Pesticides > Pesticides > Insecticides > Others

Cross-references
  CAS: 187166-40-1
  PubChem: 124489566
  ChEBI: 82041
